# Type II diabetes mellitus
KEGG reference pathway map04930
Class: Human Diseases > Endocrine and metabolic disease

Insulin resistance is strongly associated with type II diabetes. "Diabetogenic" factors including FFA, TNFalpha and cellular stress induce insulin resistance through inhibition of IRS1 functions. Serine/threonine phosphorylation, interaction with SOCS, regulation of the expression, modification of the cellular localization, and degradation represent the molecular mechanisms stimulated by them. Various kinases (ERK, JNK, IKKbeta, PKCzeta, PKCtheta and mTOR) are involved in this process. The development of type II diabetes requires impaired beta-cell function. Chronic hyperglycemia has been shown to induce multiple defects in beta-cells. Hyperglycemia has been proposed to lead to large amounts of reactive oxygen species (ROS) in beta-cells, with subsequent damage to cellular components including PDX-1. Loss of PDX-1, a critical regulator of insulin promoter activity, has also been proposed as an important mechanism leading to beta-cell dysfunction. Although there is little doubt as to the importance of genetic factors in type II diabetes, genetic analysis is difficult due to complex interaction among multiple susceptibility genes and between genetic and environmental factors. Genetic studies have therefore given very diverse results. Kir6.2 and IRS are two of the candidate genes. It is known that Kir6.2 and IRS play central roles in insulin secretion and insulin signal transmission, respectively.

Interactions and regulation:
- Key: -> activation, -| inhibition, => induced expression, =| repressed expression, --- binding, -+- dissociation, ..> indirect effect, -/- lost interaction, ... state change.
- ADIPOQ ..> SLC2A4
- INS -> INSR
- INSR -> IRS1; IRS1 group (IRS1, IRS2, IRS3, IRS4)
- INSR ..> ERK
- IRS1 group -> PIK3CA_B_D/PIK3R1_2_3
- PIK3CA_B_D/PIK3R1_2_3 ..> SLC2A4; MTOR; PRKCZ
- PRKCZ -| IRS1 group (phosphorylation)
- MTOR -| IRS1 group (phosphorylation)
- IRS1 -> PIK3CA_B_D/PIK3R1_2_3
- ERK ..> IRS1 group
- TNF ..> IKBKB; JNK; MTOR
- JNK -| IRS1 group (phosphorylation)
- JNK is linked to Fatty acid (relation type not given)
- IKBKB -| IRS1 group (phosphorylation)
- IKBKB is linked to Fatty acid (relation type not given)
- SOCS1 group (SOCS1, SOCS2, SOCS3, SOCS4) -| IRS1 group; INSR
- PRKCE/PRKCD -| IRS1 group (phosphorylation)
- PRKCE/PRKCD is linked to D-Glucose (relation type not given)
- IPF1 => INS
- ABCC8 is linked to ATP (relation type not given)
- ABCC8 ..> CACNA1A group (CACNA1A, CACNA1B, CACNA1C, CACNA1D, CACNA1E, CACNA1G)
- CACNA1A group is linked to INS via Calcium cation
- KCNJ11 is linked to ATP and Potassium cation (relation type not given)
- KCNJ11 ..> CACNA1A group
- MAFA => INS
- SLC2A2 is linked to D-Glucose (relation type not given)
- HK/GCK is linked to D-Glucose (relation type not given)
- HK/GCK ..> PK/PKLR
- PK/PKLR is linked to Pyruvate (relation type not given)

Orthologs on the map:
- hexokinase (HK, K00844) [EC 2.7.1.1]: human HK1, HK2, HK3, HKDC1; budding yeast GLK1, EMI2, HXK1, HXK2, NGK1
- pyruvate kinase (PK, pyk, K00873) [EC 2.7.1.40]: human PKM; budding yeast CDC19, PYK2; E. coli pykF, pykA
- phosphatidylinositol-4,5-bisphosphate 3-kinase catalytic subunit alpha/beta/delta (PIK3CA_B_D, K00922) [EC 2.7.1.153]: human PIK3CA, PIK3CB, PIK3CD, PIK3CG
- phosphoinositide-3-kinase regulatory subunit alpha/beta/delta (PIK3R1_2_3, K02649): human P3R3URF-PIK3R3, PIK3R5, PIK3R1, PIK3R2, PIK3R3
- tumor necrosis factor superfamily, member 2 (TNF, TNFA, K03156): human TNF
- voltage-dependent calcium channel P/Q type alpha-1A (CACNA1A, CAV2.1, K04344): human CACNA1A
- mitogen-activated protein kinase 1/3 (ERK, MAPK1_3, K04371) [EC 2.7.11.24]: human MAPK1, MAPK3; budding yeast FUS3, KSS1
- mitogen-activated protein kinase 8/9/10 (c-Jun N-terminal kinase) (JNK, K04440) [EC 2.7.11.24]: human MAPK8, MAPK9, MAPK10
- insulin (INS, K04526): human INS
- insulin receptor (INSR, CD220, K04527) [EC 2.7.10.1]: human INSR
- suppressor of cytokine signaling 1 (SOCS1, JAB, K04694): human SOCS1
- suppressor of cytokine signaling 2 (SOCS2, CIS2, K04695): human SOCS2
- suppressor of cytokine signaling 3 (SOCS3, CIS3, K04696): human SOCS3
- suppressor of cytokine signaling 4 (SOCS4, K04697): human SOCS4
- voltage-dependent calcium channel N type alpha-1B (CACNA1B, CAV2.2, K04849): human CACNA1B
- voltage-dependent calcium channel L type alpha-1C (CACNA1C, CAV1.2, K04850): human CACNA1C
- voltage-dependent calcium channel L type alpha-1D (CACNA1D, CAV1.3, K04851): human CACNA1D
- voltage-dependent calcium channel R type alpha-1E (CACNA1E, CAV2.3, K04852): human CACNA1E
- voltage-dependent calcium channel T type alpha-1G (CACNA1G, CAV3.1, K04854): human CACNA1G
- potassium inwardly-rectifying channel subfamily J member 11 (KCNJ11, KIR6.2, K05004): human KCNJ11
- ATP-binding cassette subfamily C (CFTR/MRP) member 8 (ABCC8, SUR1, K05032): human ABCC8
- novel protein kinase C delta type (PRKCD, K06068) [EC 2.7.11.13]: human PRKCD, PRKCE, PRKCH, PRKCQ
- insulin receptor substrate 2 (IRS2, K07187): human IRS2
- MFS transporter, SP family, solute carrier family 2 (facilitated glucose transporter), member 4 (SLC2A4, GLUT4, K07191): human SLC2A4
- serine/threonine-protein kinase mTOR (MTOR, FRAP, K07203) [EC 2.7.11.1]: human MTOR; budding yeast TOR1, TOR2
- inhibitor of nuclear factor kappa-B kinase subunit beta (IKBKB, IKKB, K07209) [EC 2.7.11.10]: human IKBKB
- adiponectin (ADIPOQ, ACDC, K07296): human ADIPOQ
- MFS transporter, SP family, solute carrier family 2 (facilitated glucose transporter), member 2 (SLC2A2, GLUT2, K07593): human SLC2A2
- insulin promoter factor 1 (IPF1, PDX1, K07594): human PDX1
- transcription factor MAFA (MAFA, K07595): human MAFA
- pyruvate kinase isozymes R/L (PKLR, K12406) [EC 2.7.1.40]: human PKLR
- glucokinase (GCK, K12407) [EC 2.7.1.2]: human GCK
- insulin receptor substrate 1 (IRS1, K16172): human IRS1
- insulin receptor substrate 3 (IRS3, K17445)
- insulin receptor substrate 4 (IRS4, K17446): human IRS4
- novel protein kinase C epsilon type (PRKCE, K18050) [EC 2.7.11.13]: human PRKCE
- atypical protein kinase C zeta type (PRKCZ, K18952) [EC 2.7.11.13]: human PRKCZ

Compounds:
- ATP (C00002)
- Pyruvate (C00022)
- D-Glucose (C00031)
- Calcium cation (C00076)
- Fatty acid (C00162)
- Potassium cation (C00238)

Diseases:
- Type 2 diabetes mellitus (H00409)

Related pathways:
- Apoptosis (map04210)
- Insulin signaling pathway (map04910)
- Adipocytokine signaling pathway (map04920)
- Maturity onset diabetes of the young (map04950)

References:
- Stumvoll M et al. Type 2 diabetes: principles of pathogenesis and therapy. Lancet 365:1333-46 (2005) doi:10.1016/S0140-6736(05)61032-X
- Gual P et al. Positive and negative regulation of insulin signaling through IRS-1 phosphorylation. Biochimie 87:99-109 (2005) doi:10.1016/j.biochi.2004.10.019
- Henquin JC. Triggering and amplifying pathways of regulation of insulin secretion by glucose. Diabetes 49:1751-60 (2000) doi:10.2337/diabetes.49.11.1751
- Chandra J et al. Role of apoptosis in pancreatic beta-cell death in diabetes. Diabetes 50 Suppl 1:S44-7 (2001) doi:10.2337/diabetes.50.2007.S44
- Kaneto H et al. Oxidative stress, ER stress, and the JNK pathway in type 2 diabetes. J Mol Med 83:429-39 (2005) doi:10.1007/s00109-005-0640-x
- Sakai K et al. Mitochondrial reactive oxygen species reduce insulin secretion by pancreatic beta-cells. Biochem Biophys Res Commun 300:216-22 (2003) doi:10.1016/S0006-291X(02)02832-2
- Kaneto H et al. Activation of the hexosamine pathway leads to deterioration of pancreatic beta-cell function through the induction of oxidative stress. J Biol Chem 276:31099-104 (2001) doi:10.1074/jbc.M104115200
- Matsuoka T et al. Glycation-dependent, reactive oxygen species-mediated suppression of the insulin gene promoter activity in HIT cells. J Clin Invest 99:144-50 (1997) PMID:9011569
- Sharma A et al. The reduction of insulin gene transcription in HIT-T15 beta cells chronically exposed to high glucose concentration is associated with the loss of RIPE3b1 and STF-1 transcription factor expression. Mol Endocrinol 9:1127-34 (1995) PMID:7491105
- Robertson RP. Chronic oxidative stress as a central mechanism for glucose toxicity in pancreatic islet beta cells in diabetes. J Biol Chem 279:42351-4 (2004) doi:10.1074/jbc.R400019200
- Eto K et al. Role of NADH shuttle system in glucose-induced activation of mitochondrial metabolism and insulin secretion. Science 283:981-5 (1999) PMID:9974390
- Novelli M et al. Metabolic and functional studies on isolated islets in a new rat model of type 2 diabetes. Mol Cell Endocrinol 175:57-66 (2001) doi:10.1016/S0303-7207(01)00400-2
- Yang SN and Berggren PO. Beta-cell CaV channel regulation in physiology and pathophysiology. Am J Physiol Endocrinol Metab 288:E16-28 (2005) doi:10.1152/ajpendo.00042.2004
- PubMed ids linked to this entry: 11078440, 11272200, 11325516, 11390407, 12480546, 15258147, 15585596, 15733744, 15759102, 15823385, 7491105, 9974390, 9011569
